Candidate Homo sapiens genes, from OCR of the figure and alias matching: MYD88, CXCL10, CXCR3, JAK2, JAK1, STAT1, NOS2, TNF
Candidate Mus musculus genes, from OCR of the figure and alias matching: Myd88, Cxcl10, Cxcr3, Jak2, Jak1, Stat1, Nos2, Tnf

Caption: MyD88 in HSCs promotes CXCL10 secretion. CXCL10 further induces macrophage M1 polarization through activation of JAK/STAT1 signaling pathway, which in turn promotes liver inflammatory response and fibrosis.
Paper: MyD88 in hepatic stellate cells enhances liver fibrosis via promoting macrophage M1 polarization. Jie Zhang, et al. Cell Death Dis. 2022 Apr;13(4):411. PMC9051099, F8
Pathway figure: MyD88 signaling in HSCs in fibrosis model
